Candidate Homo sapiens genes, from OCR of the figure and alias matching: CASK, GRIN1, GRIN2A, GRIN2D, GRIN2B, GRIN2C, GRIN3A, GRIN3B, GRM1, GRM3, GRM5, GRM6, GRM8, GRM2, GRM4, GRM7, DLG4, PICK1, DLG1, SHANK3, SMCP, PARD6A, F11R, PATJ, MPDZ, TIAM1, CDH3, CDH4, CDH9, CDH12, CDH13, CDH15, CDH18, CDH20, CDH19, CDH22, CDH1, CDH2, CDH5, CDH6, CDH7, CDH8, CDH10, CDH11, CDH16, CDH17, CDH24, AFDN, GIPC1, FZD5, FZD7, FZD9, FZD2, FZD3, FZD1, FZD4, FZD6, FZD8, FZD10, CRX, WNT1, WNT5A, WNT6, WNT7A, WNT8A, WNT8B, WNT10B, WNT2B, WNT16, WNT2, WNT3, WNT7B, WNT11, WNT9A, WNT9B, WNT4, WNT10A, WNT5B, WNT3A, LRP5, LRP6, ROR2, DVL3, DVL1, DVL2, AXIN1, AXIN2, CSNK1A1, DAAM1, ARHGEF19, RHOG, RAC1, RAC2, RAC3, MAGI3, CTNNB1, RHOD

Caption: PDZ domain proteins are involved in a variety of signal transduction pathways. (A) PDZ domains interact with neuronal receptor proteins. A neuronal synapse is depicted showing PDZ proteins and several receptors they bind. (B) Adhesion proteins and associated PDZ domain proteins found at tight junctions (TJs) and adherens junctions (AJs). (C) Proteoglycan adhesion proteins that target of PDZ domain proteins. (D) A simplified representation of the Wnt pathway, both the canonical and noncanonical branches of the Wnt pathway are shown. PDZ proteins that interact with the Frizzled receptor are listed. (E) Regulation of CFTR by PDZ-domain proteins. CFTR is associated with NHERF2 and the LPA2 GPCR in a complex. On lysophosphatidic acid (LPA) activation of LPA2, adenylate cyclase (AC) is inhibited through Gi resulting in low cAMP levels and inhibition of CFTR. Activation of AC occurs through Gs (e.g., adenosine receptor), which increases cAMP levels and CFTR activity.
Paper: Emerging Themes in PDZ Domain Signaling. Xu Liu, et al. Int Rev Cell Mol Biol. 2019;343:129-218. PMC7185565, F2a
Pathway figure: Emerging Themes in PDZ Domain Signaling
